MNXR152871: Adenine deaminase

Reaction: adenine (MNXM168) + H(+) (MNXM1) + H2O (WATER) = NH4(+) (MNXM729302) + hypoxanthine (MNXM732487)
Mass and charge balanced.
Compounds:
- adenine (MNXM168; chebi:16708), C5H5N5, charge 0, SMILES NC1=C2N=CNC2=NC=N1
- H(+) (MNXM1; mnx:PROTON), H, charge 1, SMILES [H+]
- H2O (WATER; mnx:WATER), H2O, charge 0, SMILES [H]O[H]
- NH4(+) (MNXM729302; chebi:28938), H4N, charge 1, SMILES [H][N+]([H])([H])[H]
- hypoxanthine (MNXM732487; chebi:17368), C5H4N4O, charge 0, SMILES O=C1NC=NC2=C1NC=N2
EC numbers: 3.5.4.2 (adenine deaminase)

The same reaction in each source database:
- BiGG ADD (Adenine deaminase): Hypoxanthine + Ammonium = Adenine + H+ + H2O H2O
- KEGG R01244 (adenine aminohydrolase): Adenine + H2O <=> Hypoxanthine + Ammonia
- MetaCyc ADENINE-DEAMINASE-RXN: H+ + H2O + adenine => ammonium + hypoxanthine
- Rhea 23688: adenine + H2O + H(+) = hypoxanthine + NH4(+)
- SABIO-RK 131: H2O + Adenine = NH3 + Hypoxanthine
- ModelSEED rxn00926 (Adenine aminohydrolase; ADase; Adenosine deaminase; R01244; adenase; adenine aminase; adenine aminohydrolase; adenine deaminase; adeninedeaminase): H2O + H+ + Adenine = NH3 + HYXN
- ModelSEED rxn29986 (adenine deaminase; ADD; ADase; Adenine aminohydrolase; Adenosine deaminase; adenase; adenine aminase; adenine aminohydrolase; adeninedeaminase): H2O + H+ + Adenine = NH3 + HYXN
- VMH ADD: h + Water + Adenine => Ammonium + Hypoxanthine
- VMH HMR_9797: Water + h + Adenine => Ammonium + Hypoxanthine
